Relations of Homo sapiens FPGT in Comparative Toxicogenomics Database, through Pathway Commons
This database curates links between chemicals and genes. Its gene-to-gene pairs are inferred by rule, often only because both genes are linked to the same chemical, so the cited papers may not show a direct effect.

FPGT has its expression controlled by NOG [PMID 27188386].
FPGT is affected by N(alpha)-methyl-L-tryptophan [PMID 31054353]; aristolochic acid A [PMID 33212167]; carbamazepine [PMID 25979313]; copper(II) sulfate [PMID 19549813]; cyclosporin A [PMID 20106945]; dicrotophos [PMID 28302478]; dorsomorphin [PMID 27188386]; formaldehyde [PMID 23649840]; hydrogen peroxide [PMID 18951874]; hydroquinone O-beta-D-glucopyranoside [PMID 17103032]; kojic acid [PMID 16595896]; methylmercury chloride [PMID 28001369]; nickel atom [PMID 23195993]; nickel dichloride [PMID 17312168]; quercetin [PMID 21632981]; urethane [PMID 28818685]; valproic acid [PMID 23179753, 25979313, 26272509, 27188386, 29154799]; vorinostat [PMID 27188386].